Type: protein
Organism: Homo sapiens

Targets:
1. [this protein] is a component of DNA-PK (complex). PMID 17308091
2. [this protein] up-regulates the activity of ABL1 by phosphorylation. PMID 9109492
3. [this protein] up-regulates the activity of AKT (protein family) by phosphorylation at Ser473. PMID 18439899
4. [this protein] up-regulates the activity of AKT1 by phosphorylation at Ser473. PMID 18439899
5. [this protein] up-regulates CASP2 by phosphorylation at Ser139. PMID 19203584
6. [this protein] up-regulates CHEK2 by phosphorylation at Thr68. PMID 15668230
7. [this protein] up-regulates DCLRE1C by phosphorylation at Ser503, Ser645, Ser516. PMID 16874298, PMID 16600297
8. [this protein] stabilizes ESR1 by phosphorylation at Ser118. PMID 20219974
9. [this protein] up-regulates the activity of FH by phosphorylation at Thr236. PMID 26237645
10. [this protein] up-regulates the activity of GOLPH3 by phosphorylation at Thr148, Thr143. PMID 24485452
11. [this protein] up-regulates H2AX by phosphorylation. PMID 23620287
12. [this protein] up-regulates HNRNPU by phosphorylation at Ser59. PMID 19351595
13. [this protein] up-regulates IRF3 by phosphorylation at Thr135. PMID 11867762
14. [this protein] up-regulates the activity of KAT2B by phosphorylation. PMID 28854354
15. [this protein] up-regulates the activity of MCC by phosphorylation at Ser120, Ser118. PMID 21779472
16. [this protein] up-regulates the activity of MITF by phosphorylation at Ser431. PMID 38316520
17. [this protein] up-regulates the activity of PLK1 by phosphorylation. PMID 25925375
18. [this protein] up-regulates PNKP by phosphorylation at Ser126, Ser114. PMID 21824916
19. [this protein] up-regulates the activity of PNPT1 by phosphorylation at Ser776. PMID 22815474
20. [this protein] up-regulates the activity of POLL by phosphorylation at Thr204. PMID 28109743
21. [this protein] up-regulates the activity of PRKAG1 by phosphorylation at Ser192, Thr284. PMID 31983282
22. [this protein] up-regulates the activity of [this protein] by phosphorylation at Ser2624, Thr2620, Ser3205, Thr2609, Thr2647, Ser2612, Thr2638. PMID 12186630
23. [this protein] up-regulates [this protein] by phosphorylation at Ser2056, Thr2609. PMID 17189255
24. [this protein] up-regulates RPA2 by phosphorylation at Thr21. PMID 14872059
25. [this protein] up-regulates the activity of SRF by phosphorylation at Ser435, Ser446. PMID 8407951
26. [this protein] up-regulates TDP1 by phosphorylation at Ser81. PMID 19851285
27. [this protein] up-regulates TP53 by phosphorylation at Ser15. PMID 9363941
28. [this protein] up-regulates USF1 by phosphorylation. PMID 19303849
29. [this protein] up-regulates WRN by phosphorylation at Ser440, Ser467. PMID 24429382
30. [this protein] up-regulates the activity of XRCC4 by phosphorylation at Ser327, Ser328. PMID 26774286
31. [this protein] up-regulates the activity of XRCC6 by phosphorylation at Ser33, Ser27. PMID 26337656
32. [this protein] up-regulates the activity of YBX1 by phosphorylation at Thr89. PMID 36475703
33. [this protein] down-regulates the activity of ATM by phosphorylation at Ser1987. PMID 32832608
34. [this protein] down-regulates the activity of H1-2 by phosphorylation at Thr146. PMID 22249259
35. [this protein] down-regulates the activity of IKBKG by phosphorylation at Ser43. PMID 31932854
36. [this protein] down-regulates LIG4 by phosphorylation at Ser668, Thr650, Ser672. PMID 15194694
37. [this protein] down-regulates the activity of PARP1 by phosphorylation. PMID 22504299
38. [this protein] destabilizes PDX1 by phosphorylation at Thr11. PMID 16166097
39. [this protein] down-regulates POU2F1 by phosphorylation at Thr226, Ser232. PMID 9368058
40. [this protein] destabilizes PPARGC1A by phosphorylation at Ser636. PMID 36696363
41. [this protein] down-regulates [this protein] by phosphorylation at Thr3950. PMID 17189255
42. [this protein] down-regulates the activity of RPA2 by phosphorylation at Ser13, Ser12, Ser11. PMID 9295339
43. [this protein] destabilizes TOP1 by phosphorylation at Ser10. PMID 28415827
44. [this protein] acts, with unknown effect, on HSP90AA1 by phosphorylation at Thr7, Thr5. PMID 2507541
45. [this protein] acts, with unknown effect, on JUN by phosphorylation at Ser249. PMID 8464713
46. [this protein] acts, with unknown effect, on NHEJ1 by phosphorylation at Ser245. PMID 18644470
47. [this protein] acts, with unknown effect, on NR3C1 by phosphorylation at Ser508. PMID 9038175
48. [this protein] acts, with unknown effect, on RPA2 by phosphorylation at Thr21, Ser33. PMID 14872059, PMID 9139719

Regulator: PRKDC
Identifier: P78527
Protein name: DNA-dependent protein kinase catalytic subunit